SCLY (selenocysteine lyase)
Signalling relations curated in SPIKE. Organism: Homo sapiens.

- Interacts with: EIF3A (IP) [PMID 11169732]; DRG1 (Y2H) [PMID 9824680]; TCF12 (Y2H) [PMID 9824680]; TCF3 (Y2H) [PMID 9824680]; TCF4 (Y2H) [PMID 9824680]; AHSA1 [PMID 17474147]